Tiamenidine (USAN/INN)
KEGG drug D06125
Also called: Symcor base TTS (TN)

## Properties
* Formula: C8H10ClN3S
* Exact mass: 215.0284
* Mol weight: 215.7031

## Efficacy
* Antihypertensive

## Comment
* Imidazoline derivative
* Chemical structure group: DG01535

## Cross-references
* CAS: 31428-61-2
* PubChem: 47207783
* LigandBox: D06125
* NIKKAJI: J20.515J
